# GAK (cyclin G associated kinase)

Organism: Homo sapiens
Source: PhosphoSitePlus regulatory sites

Modified sites with a known effect (2):
- Y412 phosphorylation: KGDLDISyITSRIAV | process: cell cycle regulation | PMID 28135906
- Y1149 phosphorylation: CTQPRPNyASNFSVI | function: intracellular localization; phosphorylation | process: cell cycle regulation; cell growth, induced | note: regulation of MCM2 and timing of MCM3 S112  phosphorylation | PMID 28135906

Protein type: Cell cycle regulation; EC 2.7.11.1; KINASE; Kinase, protein; Protein kinase, Other; Protein kinase, Ser/Thr (non-receptor)
UniProt: O14976
